Organism: Mycobacterium tuberculosis (strain ATCC 25618 / H37Rv)

Member: Acyl carrier protein Rv0100, gene Rv0100, UniProt P9WM65
  Cofactors: pantetheine 4'-phosphate
  Function: Acyl-carrier protein (ACP) involved in the biosynthesis of a unique class of isonitrile lipopeptides (INLPs) that seem to function as virulence factors in M.tuberculosis and to play a role in metal acquisition (PubMed:28634299). Is the dedicated ACP for the loading of activated acyl groups catalyzed by FadD10 (PubMed:22451903, PubMed:23625916, PubMed:28634299).
  Evidence for the pathway: curator inference
Member: NADPH oxidoreductase, gene Rv3230c, UniProt P9WNE9, EC 1.-.-.-
  Cofactors: [2Fe-2S] cluster, FAD
  Location: Cell membrane; Peripheral membrane protein; Cytoplasmic side
  Function: Is likely involved in the aerobic desaturation system responsible for the synthesis of oleic acid from stearoyl-CoA; oleic acid is a precursor of mycobacterial membrane phospholipids and triglycerides. Is the electron transfer partner for the stearoyl-CoA 9-desaturase DesA3. Catalyzes electron transfer reaction between NADPH and the diiron center of DesA3. Cannot use NADH.
  Evidence for the pathway: experimental (PMID:17087501)
Member: Putative acyl-[acyl-carrier-protein] desaturase DesA1, gene desA1 (Rv0824c), UniProt P9WNZ7, EC 1.14.19.-
  Cofactors: Fe(2+)
  Location: Cell surface
  Function: May be a desaturase involved in mycobacterial fatty acid biosynthesis.
  Evidence for the pathway: curator inference (PMID:14559907)
Member: Putative acyl-[acyl-carrier-protein] desaturase DesA2, gene desA2 (Rv1094), UniProt P9WNZ5, EC 1.14.19.-
  Cofactors: Fe(2+)
  Function: May be a desaturase involved in mycobacterial fatty acid biosynthesis.
  Evidence for the pathway: curator inference (PMID:14559907)
Member: NADPH-dependent stearoyl-CoA 9-desaturase, gene desA3 (Rv3229c), UniProt P9WNZ3, EC 1.14.19.n4
  octadecanoyl-CoA + NADPH + O2 + H(+) = (9Z)-octadecenoyl-CoA + NADP(+) + 2 H2O [RHEA:37971] PMID:17087501
  Cofactors: Fe(2+)
  Regulation: Inhibited by the anti-tuberculosis drug isoxyl (ISO).
  Location: Cell membrane; Multi-pass membrane protein
  Function: Is likely involved in the aerobic desaturation system responsible for the synthesis of oleic acid from stearoyl-CoA; oleic acid is a precursor of mycobacterial membrane phospholipids and triglycerides. Catalyzes the conversion of stearoyl-CoA to oleoyl-CoA by introduction of a cis double bond between carbons 9 and 10 of the acyl chain. Requires the electron transfer partner Rv3230c to pass two electrons from NADPH to its active site diiron center. Is also able to catalyze the 9-desaturation of palmitoyl-CoA to palmitoleoyl-CoA.
  Evidence for the pathway: experimental (PMID:14559907)
Member: 3-oxoacyl-[acyl-carrier-protein] reductase [NADH], gene fabG4 (Rv0242c), UniProt I6Y778, EC 1.1.1.212
  a 3-oxoacyl-[ACP] + NADH + H(+) => a (3R)-hydroxyacyl-[ACP] + NAD(+) [RHEA:19913] PMID:23163771
  acetoacetyl-CoA + NADH + H(+) => 3-hydroxybutanoyl-CoA + NAD(+) [RHEA:42048] PMID:21081168, PMID:23163771
  (3R)-hydroxyhexanoyl-CoA + NAD(+) = 3-oxohexanoyl-CoA + NADH + H(+) [RHEA:45828] PMID:19685079
  (3R)-3-hydroxydecanoyl-CoA + NAD(+) = 3-oxodecanoyl-CoA + NADH + H(+) [RHEA:45832] PMID:19685079
  Evidence for the pathway: curator inference (PMID:23163771)
Member: Medium/long-chain-fatty-acid--[acyl-carrier-protein] ligase FadD10, gene fadD10 (Rv0099), UniProt P9WQ55, EC 6.2.1.20, 6.2.1.47
  a medium-chain fatty acid + holo-[ACP] + ATP => a medium-chain fatty acyl-[ACP] + AMP + diphosphate [RHEA:50460] PMID:22451903, PMID:23625916
  a medium-chain fatty acid + ATP + H(+) => a medium-chain fatty acyl-AMP + diphosphate [RHEA:56920] PMID:22451903, PMID:23625916
  a medium-chain fatty acyl-AMP + holo-[ACP] => a medium-chain fatty acyl-[ACP] + AMP + H(+) [RHEA:63636] PMID:22451903, PMID:23625916
  a long-chain fatty acid + holo-[ACP] + ATP => a long-chain fatty acyl-[ACP] + AMP + diphosphate [RHEA:45588] PMID:22451903, PMID:23625916
  a long-chain fatty acid + ATP + H(+) => a long-chain fatty acyl-AMP + diphosphate [RHEA:52336] PMID:22451903, PMID:23625916
  a long-chain fatty acyl-AMP + holo-[ACP] => a long-chain fatty acyl-[ACP] + AMP + H(+) [RHEA:63632] PMID:22451903, PMID:23625916
  a (2E)-enoyl fatty acid + holo-[ACP] + ATP => a (2E)-enoyl-[ACP] + AMP + diphosphate [RHEA:74911]
  a (2E)-enoyl fatty acid + ATP + H(+) => a (2E)-2-fatty-enoyl-AMP + diphosphate [RHEA:74915]
  a (2E)-2-fatty-enoyl-AMP + holo-[ACP] => a (2E)-enoyl-[ACP] + AMP + H(+) [RHEA:74919]
  a (3R)-3-isocyanyl-fatty acid + holo-[ACP] + ATP => a (3R)-3-isocyanyl-fatty acyl-[ACP] + AMP + diphosphate [RHEA:74955]
  a (3R)-3-isocyanyl-fatty acid + ATP + H(+) => a (3R)-3-isocyanyl-fatty acyl-AMP + diphosphate [RHEA:74967]
  a (3R)-3-isocyanyl-fatty acyl-AMP + holo-[ACP] => a (3R)-3-isocyanyl-fatty acyl-[ACP] + AMP + H(+) [RHEA:74975]
  octanoate + holo-[ACP] + ATP => octanoyl-[ACP] + AMP + diphosphate [RHEA:28022] PMID:22451903
  octanoate + ATP + H(+) => octanoyl-AMP + diphosphate [RHEA:64996] PMID:22451903
  octanoyl-AMP + holo-[ACP] => octanoyl-[ACP] + AMP + H(+) [RHEA:65000] PMID:22451903
  decanoate + holo-[ACP] + ATP => decanoyl-[ACP] + AMP + diphosphate [RHEA:65004] PMID:22451903
  decanoate + ATP + H(+) => decanoyl-AMP + diphosphate [RHEA:65008] PMID:22451903
  decanoyl-AMP + holo-[ACP] => decanoyl-[ACP] + AMP + H(+) [RHEA:65012] PMID:22451903
  dodecanoate + holo-[ACP] + ATP => dodecanoyl-[ACP] + AMP + diphosphate [RHEA:63620] PMID:22451903, PMID:23625916
  dodecanoate + ATP + H(+) => dodecanoyl-AMP + diphosphate [RHEA:43712] PMID:22451903, PMID:23625916
  dodecanoyl-AMP + holo-[ACP] => dodecanoyl-[ACP] + AMP + H(+) [RHEA:46504] PMID:22451903, PMID:23625916
  tetradecanoate + holo-[ACP] + ATP => tetradecanoyl-[ACP] + AMP + diphosphate [RHEA:64888] PMID:23625916
  tetradecanoate + ATP + H(+) => tetradecanoyl-AMP + diphosphate [RHEA:43704] PMID:23625916
  tetradecanoyl-AMP + holo-[ACP] => tetradecanoyl-[ACP] + AMP + H(+) [RHEA:64892] PMID:23625916
  hexadecanoate + holo-[ACP] + ATP => hexadecanoyl-[ACP] + AMP + diphosphate [RHEA:63628] PMID:22451903, PMID:23625916
  hexadecanoate + ATP + H(+) => hexadecanoyl-AMP + diphosphate [RHEA:43708] PMID:22451903, PMID:23625916
  hexadecanoyl-AMP + holo-[ACP] => hexadecanoyl-[ACP] + AMP + H(+) [RHEA:63624] PMID:22451903, PMID:23625916
  Cofactors: Mg(2+)
  Location: Cytoplasm
  Evidence for the pathway: curator inference
Member: Medium/long-chain-fatty-acid--CoA ligase FadD8, gene fadD8 (Rv0551c), UniProt O06417, EC 6.2.1.2, 6.2.1.3
  a medium-chain fatty acid + ATP + CoA => a medium-chain fatty acyl-CoA + AMP + diphosphate [RHEA:48340] PMID:19182784
  a long-chain fatty acid + ATP + CoA => a long-chain fatty acyl-CoA + AMP + diphosphate [RHEA:15421] PMID:19182784
  hexanoate + ATP + CoA => hexanoyl-CoA + AMP + diphosphate [RHEA:43740] PMID:19182784
  dodecanoate + ATP + CoA => dodecanoyl-CoA + AMP + diphosphate [RHEA:33623] PMID:19182784
  hexadecanoate + ATP + CoA => hexadecanoyl-CoA + AMP + diphosphate [RHEA:30751] PMID:19182784
  Evidence for the pathway: curator inference
Member: Broad-specificity linear acyl-CoA dehydrogenase FadE5, gene fadE5 (Rv0244c), UniProt O53666, EC 1.3.8.8, 1.3.8.7, 1.3.8.1
  a long-chain 2,3-saturated fatty acyl-CoA + oxidized [electron-transfer flavoprotein] + H(+) = a long-chain (2E)-enoyl-CoA + reduced [electron-transfer flavoprotein] [RHEA:17721] PMID:32601219
  a medium-chain 2,3-saturated fatty acyl-CoA + oxidized [electron-transfer flavoprotein] + H(+) = a medium-chain (2E)-enoyl-CoA + reduced [electron-transfer flavoprotein] [RHEA:14477] PMID:32601219
  a short-chain 2,3-saturated fatty acyl-CoA + oxidized [electron-transfer flavoprotein] + H(+) = a short-chain (2E)-enoyl-CoA + reduced [electron-transfer flavoprotein] [RHEA:47196] PMID:32601219
  octadecanoyl-CoA + oxidized [electron-transfer flavoprotein] + H(+) = (2E)-octadecenoyl-CoA + reduced [electron-transfer flavoprotein] [RHEA:47240] PMID:32601219
  oxidized [electron-transfer flavoprotein] + hexadecanoyl-CoA + H(+) = (2E)-hexadecenoyl-CoA + reduced [electron-transfer flavoprotein] [RHEA:43448] PMID:32601219
  dodecanoyl-CoA + oxidized [electron-transfer flavoprotein] + H(+) = (2E)-dodecenoyl-CoA + reduced [electron-transfer flavoprotein] [RHEA:47296] PMID:32601219
  decanoyl-CoA + oxidized [electron-transfer flavoprotein] + H(+) = (2E)-decenoyl-CoA + reduced [electron-transfer flavoprotein] [RHEA:48176] PMID:32601219
  hexanoyl-CoA + oxidized [electron-transfer flavoprotein] + H(+) = (2E)-hexenoyl-CoA + reduced [electron-transfer flavoprotein] [RHEA:43464] PMID:32601219
  butanoyl-CoA + oxidized [electron-transfer flavoprotein] + H(+) = (2E)-butenoyl-CoA + reduced [electron-transfer flavoprotein] [RHEA:24004] PMID:32601219
  Cofactors: FAD
  Evidence for the pathway: curator inference (PMID:32601219)
Member: Mycoketide-CoA synthase, gene pks12 (Rv2048c), UniProt I6XD69, EC 2.3.1.295
  a medium-chain fatty acyl-CoA + 5 (S)-methylmalonyl-CoA + 5 malonyl-CoA + 22 NADPH + 32 H(+) = a mycoketide-CoA + 10 CO2 + 22 NADP(+) + 10 CoA + 11 H2O [RHEA:58028] PMID:15611286, PMID:18613748
  Evidence for the pathway: curator inference

Pathway: fatty acid metabolism (lipid metabolism) in Mycobacterium tuberculosis (strain ATCC 25618 / H37Rv).
